Subunit: MGAT2
Organism: Homo sapiens

Complexes listed under this subunit:
1. MGAT2 x2 [PDB; PDB:5vcm, PDB:5vcr, PDB:5vcs]
2. DGAT2-MGAT2 complex: MGAT2, DGAT2 [CORUM; PMID 25164810]
3. MGAT2-SLC35A3 complex: MGAT2, SLC35A3 [CORUM; PMID 25944901]